KCNB1-KCNE2 complex
Homo sapiens, CORUM

Kv2.1 is a voltage-gated potassium (Kv) channel alpha-subunit expressed in mammalian heart and brain. MinK-related peptides (MiRPs), encoded by KCNE genes, are single-transmembrane domain ancillary subunits that form complexes with Kv channel alpha-subunits to modify their function. Human MinK slowed Kv2.1 activation 25%, while human MiRP1 slowed Kv2.1 activation and deactivation twofold. Inherited mutations in human MinK and MiRP1, previously associated with LQTS, were also evaluated. D76N-MinK and S74L-MinK reduced Kv2.1 current density (threefold and 40%, respectively) and slowed deactivation (60% and 80%, respectively). Compared to wild-type human MiRP1-Kv2.1 complexes, channels formed with M54T- or I57T-MiRP1 showed greatly slowed activation (tenfold and fivefold, respectively).

Synonyms: Kv2.1-MiRP1 complex, Potassium channel complex (KCNB1, KCNE2)
Functions: voltage-gated potassium channel activity; potassium channel activity; voltage-gated potassium channel complex; potassium channel complex; potassium ion transmembrane transport
Disease: Mutations in human MinK (KCNE1) and MiRP1 (KCNE2) are associated with inherited and acquired forms of long QT syndrome (LQTS).
Cell line: CHO cotransfected cells
Purification: experimental knowledge based
Reference: PMID 19219384

Subunits (2):
- KCNB1 (potassium voltage-gated channel subfamily B member 1): Potassium voltage-gated channel subfamily B member 1
- KCNE2 (potassium voltage-gated channel subfamily E regulatory subunit 2): Potassium voltage-gated channel subfamily E member 2
